Protein: Fgfr1 (fibroblast growth factor receptor 1)
Species: Mus musculus
Database: PhosphoSitePlus regulatory sites
Protein type: EC 2.7.10.1; KINASE; Kinase, protein; Membrane protein, integral; Oncoprotein; Protein kinase, TK; Protein kinase, tyrosine (receptor)
UniProt: P16092

Modified sites with a known effect (1):
- Y766 phosphorylation: ALTSNQEyLDLSIPL | function: molecular association, regulation | process: cell cycle regulation; transcription, altered; cell growth, altered | protein binding: SHB (induced) | note: Y766F mutation causes embryonic transformations in vertebral column. | PMID 12181353; 9694798
